# heparanase
EC 3.2.1.166
Class: Hydrolases > Glycosylases > Glycosidases, i.e. enzymes that hydrolyse O- and S-glycosyl compounds
Systematic name: heparan sulfate N-sulfo-D-glucosamine endoglucanase
Also called: Hpa1 heparanase; Hpa1; heparanase 1; heparanase-1; C1A heparanase; HPSE

Reaction:
  endohydrolysis of (1->4)-beta-D-glycosidic bonds of heparan sulfate chains in heparan sulfate proteoglycan

Reactions in KEGG:
  Heparan sulfate + H2O <=> Heparan sulfate + G13034 (R07811)

Pathways:
  Glycosaminoglycan degradation (map00531)
  Metabolic pathways (map01100)

Comment:
  Heparanase cleaves the linkage between a glucuronic acid unit and an N-sulfo glucosamine unit carrying either a 3-O-sulfo or a 6-O-sulfo group [2]. Heparanase-1 cuts macromolecular heparin into fragments of 5000--20000 Da [5]. The enzyme cleaves the heparan sulfate glycosaminoglycans from proteoglycan core proteins and degrades them to small oligosaccharides. Inside cells, the enzyme is important for the normal catabolism of heparan sulfate proteoglycans, generating glycosaminoglycan fragments that are then transported to lysosomes and completely degraded. When secreted, heparanase degrades basement membrane heparan sulfate glycosaminoglycans at sites of injury or inflammation, allowing extravasion of immune cells into nonvascular spaces and releasing factors that regulate cell proliferation and angiogenesis [1].

Orthologs:
  heparanase (HPSE, K07964): human HPSE; Arabidopsis GUS2, GUS3, GUS1

History:
  EC 3.2.1.166 created 2010

References:
  Bame KJ. Heparanases: endoglycosidases that degrade heparan sulfate proteoglycans. Glycobiology 11:91R-98R (2001) PMID:11445547
  Peterson SB and Liu J. Unraveling the specificity of heparanase utilizing synthetic substrates. J Biol Chem 285:14504-13 (2010) PMID:20181948
  Pikas DS et al. Substrate specificity of heparanases from human hepatoma and platelets. J Biol Chem 273:18770-7 (1998) PMID:9668050
  Okada Y et al. Structural recognition by recombinant human heparanase that plays critical roles  in tumor metastasis. Hierarchical sulfate groups with different effects and the essential target disulfated trisaccharide sequence. J Biol Chem 277:42488-95 (2002) PMID:12213822
  Vreys V and David G. Mammalian heparanase: what is the message? J Cell Mol Med 11:427-52 (2007) PMID:17635638
  Gong F et al. Processing of macromolecular heparin by heparanase. J Biol Chem 278:35152-8 (2003) PMID:12837765
  Toyoshima M and Nakajima M. Human heparanase. Purification, characterization, cloning, and expression. J Biol Chem 274:24153-60 (1999) PMID:10446189
  Miao HQ et al. Cloning, expression, and purification of mouse heparanase. Protein Expr Purif 26:425-31 (2002) PMID:12460766
  Hammond E et al. Development of a colorimetric assay for heparanase activity suitable for kinetic  analysis and inhibitor screening. Anal Biochem 396:112-6 (2010) PMID:19748475
